microRNA: mmu-miR-483-3p
Species: Homo sapiens
Database: miRTarBase
Content: experimentally tested microRNA to target interactions; genes are those of the organism named

Repressed targets with strong evidence (1):
- SMAD4 (SMAD family member 4): qRT-PCR, Western blot (site UGUGAAUGAGGAAUAGGAGUGA, UGUUGCCCAGGCAGGAGUGC); PMID 28244607
